A lipid-related gene of Macaca mulatta (LIPID MAPS Proteome Database).

KEGG pathways: Adipocytokine signaling pathway; AMPK signaling pathway; Circadian rhythm; FoxO signaling pathway; Hypertrophic cardiomyopathy (HCM); Insulin signaling pathway; Non-alcoholic fatty liver disease (NAFLD); Oxytocin signaling pathway
GO function: adenyl nucleotide binding (IEA)
GO process: glucose transport (IEA); glycogen biosynthetic process (IEA)
GO component: extracellular space (IEA)
Domains: CBS domain

The entry described above is PRKAG3, protein kinase, AMP-activated, gamma 3 non-catalytic subunit (Macaca mulatta).